GMPR (HGNC:4376)
GO-CAM causal activity model. Organism: Homo sapiens.
Gene products: GMPR

Activities:
1. GMP reductase activity, enabled by GMPR [PMID 22332716]